MNXR185825: histamine N-methyltransferase

Reaction: S-adenosyl-L-homocysteine (MNXM1102167) = S-adenosyl-L-methionine (MNXM1363767) + histamine (MNXM635)
Not balanced or not checked.
Compounds:
- S-adenosyl-L-homocysteine (MNXM1102167; chebi:57856), C14H20N6O5S, charge 0, SMILES NC1=NC=NC2=C1N=CN2[C@@H]1O[C@H](CSCC[C@H]([NH3+])C(=O)[O-])[C@@H](O)[C@H]1O
- S-adenosyl-L-methionine (MNXM1363767; chebi:59789), C15H23N6O5S, charge 1, SMILES C[S+](CC[C@H]([NH3+])C(=O)[O-])C[C@H]1O[C@@H](N2C=NC3=C2N=CN=C3N)[C@H](O)[C@@H]1O
- histamine (MNXM635; chebi:58432), C5H10N3, charge 1, SMILES [NH3+]CCC1=CNC=N1
EC numbers: 2.1.1.8 (histamine N-methyltransferase)

The same reaction in each source database:
- ModelSEED rxn44609: S-Adenosyl-L-methionine + Histamine = S-Adenosyl-homocysteine + H+
